# 5-Methylthiopentylthiohydroximate
KEGG compound C23230

Pathways:
- Glucosinolate biosynthesis (map00966)
- Biosynthesis of secondary metabolites (map01110)
